Pathway figure: Matrix Metalloproteinase and G Protein Coupled Receptors
Paper: Matrix Metalloproteinase and G Protein Coupled Receptors: Co-conspirators in the pathogenesis of autoimmune disease and cancer. Sarah M. Eck, et al. J Autoimmun. ;33(3-4):214-221. PMC2783549, F2
Candidate Homo sapiens genes, from OCR of the figure and alias matching: MAPK1, MAPK14, MAPK10, MAPK9, CXCL12, CXCR4, MAPK3, MAPK13, MAPK12, MAPK11, MAPK8, MMP1

Caption: In both cell types, CXCR4, SDF-1, and MMP-1 are up-regulated compared to normal fibroblasts. Signaling through CXCR4 leads to activation of the ERK1/2 pathway, which is a component of the MAPK pathway, in CAFs and the MAPK pathway in activated fibroblasts. Both the MAPK and ERK1/2 pathways are known to stimulate MMP-1 and SDF-1 levels in other cell types [,,].
